SAA2-SAA4 (Homo sapiens): relations recorded in Comparative Toxicogenomics Database

SAA2-SAA4 is affected by bisphenol A [PMID 31601247]; fulvestrant [PMID 31601247]; propofol [PMID 35238236]; urethane [PMID 28818685].